BioModels BIOMD0000000747: Nagashima2002 - Simulating blood coagulation inhibitory effects

Organism: Homo sapiens
Publication: PMID 12496240
Annotated as: GO:0007596

Mathematical model of blood coagulation and the effects of inhibitors of Xa, Va:Xa and IIa.

Compartments: compartment (size 1)

Species
- IX: initial 90; NCIT:C82269
- TF:VIIa:IX: symbol TF_VIIa_IX; initial 0; NCIT:C82269; NCIT:C17197; NCIT:C82271
- TF:VIIa: symbol TF_VIIa; initial 0.005; NCIT:C82271; NCIT:C17197
- IXa: initial 0; NCIT:C82269
- TF:VIIa:X: symbol TF_VIIa_X; initial 0; NCIT:C82272; NCIT:C82271; NCIT:C17197
- X: initial 170; NCIT:C82272
- Xa: initial 0; NCIT:C82272
- VIII: initial 0.7; NCIT:C16571
- Xa:VIII: symbol Xa_VIII; initial 0; NCIT:C16571; NCIT:C82272
- VIIIa: initial 0; NCIT:C16571
- IIa: initial 0; NCIT:C87773
- IIa:VIII: symbol IIa_VIII; initial 0; NCIT:C16571; NCIT:C87773
- VIIIa:IXa: symbol VIIIa_IXa; initial 0; NCIT:C82269; NCIT:C16571
- VIIIa:IXa:X: symbol VIIIa_IXa_X; initial 0; NCIT:C82272; NCIT:C82269; NCIT:C16571
- V: initial 20; NCIT:C91335
- Xa:V: symbol Xa_V; initial 0; NCIT:C91335; NCIT:C82272
- Va: initial 0; NCIT:C91335
- IIa:V: symbol IIa_V; initial 0; NCIT:C91335; NCIT:C87773
- Va:Xa: symbol Va_Xa; initial 0; NCIT:C82272; NCIT:C91335
- II: initial 1400; NCIT:C82273
- Va:Xa:II: symbol Va_Xa_II; initial 0; NCIT:C82272; NCIT:C82273; NCIT:C91335
- Fibrinogen: initial 7900; NCIT:C25736
- Fibrinogen:IIa: symbol Fibrinogen_IIa; initial 0; NCIT:C87773; NCIT:C25736
- Fibrin: initial 0; NCIT:C32598
- VIIIa_inact: initial 0; NCIT:C16571
- IXa_inact: initial 0; NCIT:C82269
- Xa_inact: initial 0; NCIT:C82272
- IIa_inact: initial 0; NCIT:C87773
- Xa:Xa_Inhibitor: symbol Xa_Xa_Inhibitor; initial 0; CHEBI:65232; NCIT:C82272
- Xa_Inhibitor: initial 0; CHEBI:68581
- Va:Xa:Xa_Inhibitor: symbol Va_Xa_Xa_Inhibitor; initial 0; NCIT:C82272; NCIT:C91335; CHEBI:68581
- IIa:IIa_Inhibitor: symbol IIa_IIa_Inhibitor; initial 0; CHEBI:65232; NCIT:C87773
- IIa_Inhibitor: initial 0; CHEBI:65232

Reactions
1. R01a: TF:VIIa + IX <=> TF:VIIa:IX
   rate = compartment * (k01 * TF_VIIa * IX - k02 * TF_VIIa_IX)
2. R01b: TF:VIIa:IX => TF:VIIa + IXa
   rate = compartment * k03 * TF_VIIa_IX
3. R02a: TF:VIIa + X <=> TF:VIIa:X
   rate = compartment * (k04 * TF_VIIa * X - k05 * TF_VIIa_X)
4. R02b: TF:VIIa:X => TF:VIIa + Xa
   rate = compartment * k06 * TF_VIIa_X
5. R03a: Xa + VIII <=> Xa:VIII
   rate = compartment * (k07 * Xa * VIII - k08 * Xa_VIII)
6. R03b: Xa:VIII => Xa + VIIIa
   rate = compartment * k09 * Xa_VIII
7. R04a: IIa + VIII <=> IIa:VIII
   rate = compartment * (k10 * IIa * VIII - k11 * IIa_VIII)
8. R04b: IIa:VIII => IIa + VIIIa
   rate = compartment * k12 * IIa_VIII
9. R05: VIIIa + IXa <=> VIIIa:IXa
   rate = compartment * (k13 * VIIIa * IXa - k14 * VIIIa_IXa)
10. R06a: VIIIa:IXa + X <=> VIIIa:IXa:X
   rate = compartment * (k15 * VIIIa_IXa * X - k16 * VIIIa_IXa_X)
11. R06b: VIIIa:IXa:X => VIIIa:IXa + Xa
   rate = compartment * k17 * VIIIa_IXa_X
12. R07a: Xa + V <=> Xa:V
   rate = compartment * (k18 * Xa * V - k19 * Xa_V)
13. R07b: Xa:V => Xa + Va
   rate = compartment * k20 * Xa_V
14. R08a: IIa + V <=> IIa:V
   rate = compartment * (k21 * IIa * V - k22 * IIa_V)
15. R08b: IIa:V => IIa + Va
   rate = compartment * k23 * IIa_V
16. R09: Xa + Va <=> Va:Xa
   rate = compartment * (k24 * Xa * Va - k25 * Va_Xa)
17. R10a: Va:Xa + II <=> Va:Xa:II
   rate = compartment * (k26 * Va_Xa * II - k27 * Va_Xa_II)
18. R10b: Va:Xa:II => Va:Xa + IIa
   rate = compartment * k28 * Va_Xa_II
19. R11a: Fibrinogen + IIa <=> Fibrinogen:IIa
   rate = compartment * (k29 * Fibrinogen * IIa - k30 * Fibrinogen_IIa)
20. R11b: Fibrinogen:IIa => Fibrin + IIa
   rate = compartment * k31 * Fibrinogen_IIa
21. R12: VIIIa => VIIIa_inact
   rate = compartment * k32 * VIIIa
22. R13: IXa => IXa_inact
   rate = compartment * k33 * IXa
23. R14: Xa => Xa_inact
   rate = compartment * k34 * Xa
24. R15: IIa => IIa_inact
   rate = compartment * k35 * IIa
25. R16: Xa + Xa_Inhibitor <=> Xa:Xa_Inhibitor
   rate = compartment * (k36 * Xa * Xa_Inhibitor - k37 * Xa_Xa_Inhibitor)
26. R17: Va + Xa:Xa_Inhibitor <=> Va:Xa:Xa_Inhibitor
   rate = compartment * (k38 * Va * Xa_Xa_Inhibitor - k39 * Va_Xa_Xa_Inhibitor)
27. R18: Va:Xa + Xa_Inhibitor <=> Va:Xa:Xa_Inhibitor
   rate = compartment * (k40 * Va_Xa * Xa_Inhibitor - k41 * Va_Xa_Xa_Inhibitor)
28. R19: IIa + IIa_Inhibitor <=> IIa:IIa_Inhibitor
   rate = compartment * (k42 * IIa * IIa_Inhibitor - k43 * IIa_IIa_Inhibitor)

Rules and equations
- k37 = 3
- k41 = 3
- k43 = 3

Parameters
k01 = 0.1; k02 = 2.2; k03 = 0.47; k04 = 0.1; k05 = 5.5; k06 = 1.4; k07 = 0.1; k08 = 2.1; k09 = 0.023; k10 = 0.1; k11 = 15; k12 = 0.9
k13 = 0.1; k14 = 0.17; k15 = 0.1; k16 = 19; k17 = 29; k18 = 0.1; k19 = 1; k20 = 0.043; k21 = 0.1; k22 = 7.2; k23 = 0.26; k24 = 0.1
k25 = 0.1; k26 = 0.1; k27 = 100; k28 = 35; k29 = 0.1; k30 = 720; k31 = 84; k32 = 0.0011; k33 = 0.0017; k34 = 0.011; k35 = 0.024; k36 = 0.1
k38 = 0.1; k39 = 0.1; k40 = 0.1; k42 = 0.1; Dummy_variable_inhibitor = 0